A drug

[Properties]
* Formula: C65H92N14O18S2. Ga
* Exact mass: 1488.5435
* Mol weight: 1491.37

[Efficacy]
* Diagnostic aid (tumor), Radioactive agent

[Targets]
* SSTR2

[Pathways of the targets]
* Neuroactive ligand-receptor interaction (hsa04080)
* Growth hormone synthesis, secretion and action (hsa04935)

The drug described above: Edotreotide gallium Ga-68
KEGG drug D11651
Also called: Ga 68 Dotatoc (TN)

[Classification]
* Anatomical Therapeutic Chemical (ATC) classification > V VARIOUS > V09 DIAGNOSTIC RADIOPHARMACEUTICALS > V09I TUMOUR DETECTION > V09IX Other diagnostic radiopharmaceuticals for tumour detection > V09IX09 Gallium (68Ga) edotreotide
* Target-based classification of drugs > G Protein-coupled receptors > Rhodopsin family > Somatostatin > SSTR2
* New drug approvals in the USA [br08319.html] > New molecular entities and new therapeutic biological products
* New drug approvals in the USA, Europe and Japan [br08328.html] > Approval dates by FDA, EMA and PMDA

[Comment]
* Indicated for use with positron emission tomography (PET) for the localization of somatostatin receptor positive neuroendocrine tumors (NETs)
* ATC code: V09IX09
* Product: D11651<US>

[Cross-references]
* PubChem: 405226518
